Candidate Homo sapiens genes, from OCR of the figure and alias matching: FCER1A, MS4A2, IGHE, SPACA9, SPG21, C3

Caption: Summery of the pan-anti allergy vaccine therapy concept. Administering a vaccine that is capable of producing antibodies against the body’s own self IgE molecule, and neutralising it by preventing it from binding onto its receptor, could disrupt the entire allergy pathway and potentially curing the disease .
Paper: Computationally grafting an IgE epitope onto a scaffold: Implications for a pan anti-allergy vaccine design. Sari S. Sabban. Comput Struct Biotechnol J. 2021;19:4738-4750. PMC8403545, F1
Pathway figure: Computationally grafting an IgE epitope onto a scaffold: Implications for a pan anti-allergy vaccine design
